Pathway figure: Gut-kidney axis
Paper: Research progress of gut microbiome and diabetic nephropathy. Chenling Chu, et al. Front Med (Lausanne). 2024;11(NA). PMC11671260, F1
Automatic matches of the figure's words to Homo sapiens gene names (unchecked): IRF6, TNF, IL1A, IL1B, CCL2, TLR4

Caption: Gut-kidney axis. The increase of outer membrane vesicles (OMV) produced by Gram-negative bacteria, OMV contains abundant lipopolysaccharide (LPS), which reduces the intestinal tight junction related proteins occludin and zonula occludens-1 (ZO-1), and damages intestinal barrier. These are transferred to the renal tubulointers space through blood circulation, leading to enhancced expression of inflammatory factors such as interleukin (IL)-1β, tumor necrosis factor (TNF)-α, monocyte chemotactic protein (MCP)-1 and IL-6 in renal tubular epithelial cells through the Caspase-11 pathway. LPS binds to Toll-like receptor (TLR)4, up-regulates the expression of TLR4 and nucleotide-binding oligomeric domain-like receptor protein (NLRP)3 and promotes renal fibrosis. Enterogenous endotoxin damage of intestinal epithelial cells, the damage of glomerular filtration barrier, lead to increased proteinuria
